[histone H3]-lysine27 N-trimethyltransferase EZH1
KEGG ortholog K17451
Symbol: EZH1
EC: 2.1.1.356

## Reactions catalysed
Protein lysine + S-Adenosyl-L-methionine <=> Protein N6-methyl-L-lysine + S-Adenosyl-L-homocysteine (R03875)
S-Adenosyl-L-methionine + Protein N6-methyl-L-lysine <=> S-Adenosyl-L-homocysteine + Protein N6,N6-dimethyl-L-lysine (R04866)
S-Adenosyl-L-methionine + Protein N6,N6-dimethyl-L-lysine <=> S-Adenosyl-L-homocysteine + Protein N6,N6,N6-trimethyl-L-lysine (R04867)

## Pathways
Lysine degradation (map00310)
Metabolic pathways (map01100)
Polycomb repressive complex (map03083)

## Functional classification
KEGG Orthology (KO) > Brite Hierarchies > Protein families: genetic information processing > Chromosome and associated proteins
Enzymes > 2. Transferases > 2.1  Transferring one-carbon groups > 2.1.1  Methyltransferases > 2.1.1.356  [histone H3]-lysine27 N-trimethyltransferase
Chromosome and associated proteins > Eukaryotic type > Histone modification proteins > HMTs (histone methyltransferases) > HKMTs (histone lysine methyltransferases)
Chromosome and associated proteins > Eukaryotic type > Histone modification proteins > Polycomb repressive complex (PRC) and associated proteins > PRC2.1
Chromosome and associated proteins > Eukaryotic type > Histone modification proteins > Polycomb repressive complex (PRC) and associated proteins > PRC2.2

## Genes in model organisms
Homo sapiens (human): EZH1
Mus musculus (house mouse): Ezh1
Rattus norvegicus (rat): Ezh1
Danio rerio (zebrafish): ezh1

## Cross-references
GO: 0046976

## References
Margueron R et al. Ezh1 and Ezh2 maintain repressive chromatin through different mechanisms. Mol Cell 32:503-18 (2008) doi:10.1016/j.molcel.2008.11.004
